Pathway figure: Transcription regulation and consequent tissue functions in hypercapnia
Paper: Hypercapnia Regulates Gene Expression and Tissue Function. Masahiko Shigemura, et al. Front Physiol. 2020;11:598122. PMC7715027, F2
Text mining of the figure suggests these Homo sapiens genes: IDH2, CXCL12, DPT, REL, RHOA, TNF, CXCL14, BCL2, RNA45SN5
Text mining of the figure suggests these Mus musculus genes: Idh2, Cxcl12, Dpt, Rel, Rhoa, Tnf, Cxcl14, Bcl2

Caption: Schematic of transcription regulation and consequent tissue functions in hypercapnia. Cells, tissues, and organisms possess a complex transcriptional program that selectively promotes certain genes while simultaneously attenuating translational activity in response to elevated CO2 levels. Some of the hypercapnia-responsive genes, particularly Wnt pathway genes, are evolutionarily conserved in different cell types, tissues, and species. The sensing pathways that are pH-dependent are indicated. Abbreviations: IDH2, isocitrate dehydrogenase-2; CXCL12, C-X-C motif chemokine 12; MLC, myosin light chain; ECM, extracellular matrix; RNA45SN45, ribosomal 45S pre-RNA; Rel, Relish; Dpt, diptericin; zfh2, Zn finger homeodomain 2; TNF, tumor necrosis factor.
